Folate-deficient and supra-folate diets compromise purine nucleotide metabolism
Folate dietary insufficiency and folic acid supplementation similarly impair metabolism and compromise hematopoiesis. Curtis J. Henry, et al. Haematologica. 2017 Dec;102(12):1985-1994. PMC5709097, F4

Folate-deficient and supra-folate diets compromise purine nucleotide metabolism. (A and B) BALB/c mice were fed control (CD), folate-deficient (FD), and supra-folate (SD) diets for 4 months as described in , and specific metabolites in the purine nucleotide synthesis pathway that were altered by changes in dietary folate levels are graphed (data presented in Online Supplementary Table S2). Values represent mean ±SEM of 5 mice/diet from 2 independent experiments with group sizes of 2 and 3 mice. Each metabolite was analyzed using the Student’s t-test with the CD values set as the control. *P<0.05; **P<0.01; ***P<0.001; UMP: uridine monophosphate; IMP; inosine monophosphate; AMP: adenosine monophosphate; ADP: adenosine diphosphate; ATP: adenosine triphosphate; GMP: guanosine monophosphate; GDP: guanosine diphosphate; GTP: guanosine triphosphate
